Simplified scheme of the mitogen-activated protein kinase (MAPK) (RAS-RAF-MEK-ERK) signaling pathway.Notes:BRAF and NRAS are the most commonly mutated oncogenes in melanoma
Dabrafenib and its potential for the treatment of metastatic melanoma. Alexander M Menzies, et al. Drug Des Devel Ther. 2012;6:391-405. PMC3523565, F1

Simplified scheme of the mitogen-activated protein kinase (MAPK) (RAS-RAF-MEK-ERK) signaling pathway.Notes:BRAF and NRAS are the most commonly mutated oncogenes in melanoma. Downstream effectors of the pathway lead to increased survival and proliferation by various mechanisms (eg, increased transcription of genes and regulation of apoptotic proteins). Potential mechanisms of acquired resistance to BRAF inhibitor therapy are highlighted in red. BRAF inhibition can lead to activation of the MAPK pathway via acquisition of secondary NRAS Q61K mutations; RAF isoform signal switching (ARAF > BRAF > CRAF); truncation of BRAF, resulting in a form that is resistant to the inhibitor; amplification of BRAF; MEK1 C121S mutation; and increased expression of COT, a partner kinase.Abbreviations: PDGFRB, platelet-derived growth factor receptor beta; IGF-1R, insulin-like growth factor 1 receptor.

Automatic matches of the figure's words to Homo sapiens gene names (unchecked): PDGFRB, IGF1R, NRAS, PTEN, ARAF, BRAF, MTOR
Automatic matches of the figure's words to Mus musculus gene names (unchecked): Pdgfrb, Nras, ras, Pten, Araf, Braf, Mtor
